beta-Alanine metabolism in Yarrowia lipolytica CLIB122
Subsystem of OptFlux repository model iYali4, a genome-scale metabolic model of Yarrowia lipolytica CLIB122. It holds 3 reactions and 7 genes.

1. aldehyde dehydrogenase (3-aminopropanal, NAD), EC 1.2.1.3
   H2O_H2O + NAD_C21H27N7O14P2 + 3-aminopropanal_C3H7NO → 2 H+_p+1 + NADH_C21H29N7O14P2 + beta-alanine_C3H7NO2  (cytoplasm)
   Genes: YALI0C03025g or YALI0D07942g or YALI0E00264g or YALI0F04444g

2. L-aspartate 1-carboxy-lyase (beta-alanine-forming), EC 4.1.1.15
   H+_p+1 + L-aspartate_C4H7NO4 → carbon dioxide_CO2 + beta-alanine_C3H7NO2  (cytoplasm)
   Genes: YALI0F08415g or YALI0C16753g

3. deoxyhypusine synthase, cytosolic/mitochondrial, EC 1.5.99.6
   H2O_H2O [cytoplasm] + spermidine_C7H19N3 [cytoplasm] + ubiquinone-6_C39H58O4 [mitochondrion] → 4-aminobutanal_C4H9NO [cytoplasm] + trimethylenediamine_C3H10N2 [cytoplasm] + ubiquinol-6_C39H60O4 [mitochondrion]
   Genes: YALI0B00726g